Adenosine-5'-(N-ethylcarboxamide)
Rattus norvegicus, Comparative Toxicogenomics Database, MeSH D019830

Adenosine-5'-(N-ethylcarboxamide) results in increased activity of mRNA:
- Casp1, Txnip (PMID 21832250)

Adenosine-5'-(N-ethylcarboxamide) results in decreased expression of protein:
- Gna11, Gnaq (PMID 21712787)

Adenosine-5'-(N-ethylcarboxamide) results in increased secretion of protein:
- Sftpb, Sftpc (PMID 11704537)

Adenosine-5'-(N-ethylcarboxamide) results in increased activity of protein:
- Casp1 (PMID 21832250)

Adenosine-5'-(N-ethylcarboxamide) results in increased expression of mRNA:
- Tnfsf11 (PMID 29649498)

Adenosine-5'-(N-ethylcarboxamide) results in increased expression of protein:
- Tnfsf11 (PMID 29649498)

Interactions in context:
- Adenosine-5'-(N-ethylcarboxamide) inhibits the reaction [Fluoxetine results in decreased expression of GNA11 protein] (PMID 21712787)
- Adenosine-5'-(N-ethylcarboxamide) inhibits the reaction [Fluoxetine results in decreased expression of GNAQ protein] (PMID 21712787)
- Ro 31-8220 inhibits the reaction [Adenosine-5'-(N-ethylcarboxamide) results in increased secretion of SFTPB protein] (PMID 11704537)
- Ro 31-8220 inhibits the reaction [Adenosine-5'-(N-ethylcarboxamide) results in increased secretion of SFTPC protein] (PMID 11704537)

Effects on cell and tissue processes:
- Adenosine-5'-(N-ethylcarboxamide) results in increased cAMP biosynthetic process, in Osteoblasts, Cells, Cultured (PMID 29649498)
- Adenosine-5'-(N-ethylcarboxamide) results in decreased phospholipase C-activating G protein-coupled receptor signaling pathway, in Cell Line, Tumor (PMID 21712787)
- Adenosine-5'-(N-ethylcarboxamide) results in increased positive regulation of alkaline phosphatase activity, in Osteoblasts, Cells, Cultured (PMID 29649498)
- Adenosine-5'-(N-ethylcarboxamide) results in decreased regulation of blood pressure, in Cardiovascular System (PMID 2203898)
- 8-(4-sulfophenyl)theophylline inhibits the reaction [Adenosine-5'-(N-ethylcarboxamide) results in decreased regulation of heart rate], in Cardiovascular System (PMID 2203898)
- Adenosine-5'-(N-ethylcarboxamide) results in decreased regulation of heart rate, in Cardiovascular System (PMID 2203898)
- Adenosine-5'-(N-ethylcarboxamide) results in increased vasoconstriction, in Cardiovascular System (PMID 2203898)
